TIGD1: innate immunity interactions
Curated in InnateDB. Organism: Homo sapiens.

- APP interacts with TIGD1 (physical association). protein array, PMID 21832049